MNXR135570: reaction in the MetaNetX namespace

Reaction: 4,4-dimethyl-5alpha-cholesta-8,24-dien-3beta-ol + NADP(+) = 4,4-dimethyl-5alpha-cholest-8-en-3beta-ol + NADPH
Not balanced or not checked.

The same reaction in each source database:
- ModelSEED rxn07330: NADP + 3 H+ + 14-Demethyllanosterol = NADPH + 4,4-Dimethyl-5alpha-cholesta-8-en-3beta-ol
